Pathway figure: Example of information retrieval using the Bionemo web site
Paper: Bionemo: molecular information on biodegradation metabolism. Guillermo Carbajosa, et al. Nucleic Acids Res. 2009 Jan;37(Database issue):D598-D602. PMC2686592, F2

Caption: Example of information retrieval using the Bionemo web site. A standard case of use could start by browsing a pathway and its regulatory elements. From there, the user can navigate to different views. Then, by clicking on a reaction name, the user will be taken to a new page showing all the enzymatic complexes able to perform that reaction, and from there to one describing proteins, their coding genes, their transcriptional organization and the transcription factors involved.
